plk1 (ZFIN:ZDB-GENE-021115-7)
GO-CAM causal activity model. Organism: Danio rerio.

Annotated activities:
- plk1 acts causally upstream of or within retina development in camera-type eye [mutant phenotype: PMID 30624971]
- plk1 acts causally upstream of or within mitotic cell cycle [mutant phenotype: PMID 20553902]